Protein: LAMTOR4 (late endosomal/lysosomal adaptor, MAPK and MTOR activator 4)
Organism: Homo sapiens
Source: PhosphoSitePlus regulatory sites
UniProt: Q0VGL1

Modified sites with a known effect (1):
- S67 phosphorylation: NVPFKRLsVVFGEHT | function: molecular association, regulation | protein binding: LAMTOR1 (disrupted) | note: when in complex with HBXIP - dimer HBXIP-LAMTOR4 | PMID 31314152
